MNXR177026: RXN-7876.c

Reaction: (22S)-22-hydroxysitosterol (MNXM13512) + NADP(+) (MNXM5) + H2O (WATER) = sitosterol (MNXM1371567) + H(+) (MNXM1) + O2 (MNXM735438) + NADPH (MNXM738702)
Mass and charge balanced.
Compounds:
- (22S)-22-hydroxysitosterol (MNXM13512; chebi:187980), C29H50O2, charge 0, SMILES CC[C@H](C[C@H](O)[C@@H](C)[C@H]1CC[C@H]2[C@@H]3CC=C4C[C@@H](O)CC[C@]4(C)[C@H]3CC[C@]12C)C(C)C
- NADP(+) (MNXM5; chebi:58349), C21H25N7O17P3, charge -3, SMILES NC(=O)C1=CC=C[N+]([C@@H]2O[C@H](COP(=O)([O-])OP(=O)([O-])OC[C@H]3O[C@@H](N4C=NC5=C4N=CN=C5N)[C@H](OP(=O)([O-])[O-])[C@@H]3O)[C@@H](O)[C@H]2O)=C1
- H2O (WATER; mnx:WATER), H2O, charge 0, SMILES [H]O[H]
- sitosterol (MNXM1371567; chebi:27693), C29H50O, charge 0, SMILES CC[C@H](CC[C@@H](C)[C@H]1CC[C@H]2[C@@H]3CC=C4C[C@@H](O)CC[C@]4(C)[C@H]3CC[C@]12C)C(C)C
- H(+) (MNXM1; mnx:PROTON), H, charge 1, SMILES [H+]
- O2 (MNXM735438; chebi:15379), O2, charge 0, SMILES O=O
- NADPH (MNXM738702; chebi:57783), C21H26N7O17P3, charge -4, SMILES NC(=O)C1=CN([C@@H]2O[C@H](COP(=O)([O-])OP(=O)([O-])OC[C@H]3O[C@@H](N4C=NC5=C4N=CN=C5N)[C@H](OP(=O)([O-])[O-])[C@@H]3O)[C@@H](O)[C@H]2O)C=CC1
EC numbers: 1.14.13.-

The same reaction in each source database:
- ModelSEED rxn24493 (RXN-7876.c): NADPH + O2 + H+ + Sitosterol = H2O + NADP + (22alpha)-hydroxy-sitosterol
